Organism: Clostridium novyi NT
Source: RegPrecise 3
Regulator type: RNA regulatory element
Size: 1 genes in 1 operons
Method: comparative genomics reconstruction; positions are relative to the first gene's start codon

Regulated operons:
Operon thrZ
  Element: TAAAGACAATGATAA... at -303 (score 95.1)
  thrZ (NT01CX_1760): Threonyl-tRNA synthetase (EC 6.1.1.3)

Regulon: T-box(Thr) regulon
Biological process: Amino acid metabolism
Effector: Thr-tRNA
Regulator family: RF00230
Regulog: T-box(Thr) - Clostridiaceae
